Pathway figure: Histone lactylation changes in tumor-associated macrophages
Paper: Histone lactylation in macrophage biology and disease: from plasticity regulation to therapeutic implications. Chuncha Bao, et al. eBioMedicine. 2025 Jan;111(NA). PMC11697715, F3
Text mining of the figure suggests these Homo sapiens genes: TRAF6, TAM, ARG1

Caption: Role of histone lactylation changes in tumor-associated macrophages. During tumor development, macrophages exhibit significant phenotypic plasticity. They utilize lactate, a key metabolite in the tumor microenvironment (TME), to modify their phenotype through histone lactate modifications, influencing tumor progression. In colorectal cancer (CRC), tumor-derived lactate inhibits the transcription of the RARγ gene in macrophages via H3K18 lactylation, stimulating the TRAF6-IL-6-STAT3 signaling pathway to support tumor growth. In prostate cancer, PI3K-inhibited tumor cells suppress histone lactylation in tumor-associated macrophages (TAMs), promoting their anti-cancer phagocytic activation. This activation is enhanced by androgen deprivation therapy (ADT) combined with anti-PD-1 treatment but is countered by the feedback activation of the Wnt/β-catenin pathway. Similarly, in glioblastoma (GBM), lactate induces H3K18 lactylation in macrophages, upregulating the expression of CD39
